Reaction: 1-Phosphatidyl-1D-myo-inositol 4,5-bisphosphate(16:1(9Z)/20:5(5Z,8Z,11Z,14Z,17Z)) + ADP = 1-Phosphatidyl-1D-myo-inositol 4-phosphate(16:1(9Z)/20:5(5Z,8Z,11Z,14Z,17Z)) + ATP
Not balanced or not checked.

The same reaction in each source database:
- BiGG: ADP C10H12N5O10P2 + H+ + 1-Phosphatidyl-1D-myo-inositol 4,5-bisphosphate(16:1(9Z)/20:5(5Z,8Z,11Z,14Z,17Z)) = ATP C10H12N5O13P3 + 1-Phosphatidyl-1D-myo-inositol 4-phosphate(16:1(9Z)/20:5(5Z,8Z,11Z,14Z,17Z))

Names: Phosphatidylinositol-4-phosphate 5-kinase (16:1(9Z)/20:5(5Z,8Z,11Z,14Z,17Z))

Source identifiers: BiGG PI4P5K_HDE_EPA_c
MetaNetX MNXR160730
